EC 3.5.1.118: gamma-glutamyl hercynylcysteine S-oxide hydrolase (BRENDA)
Reaction: gamma-L-glutamyl-S-(hercyn-2-yl)-L-cysteine S-oxide + H2O = S-(hercyn-2-yl)-L-cysteine S-oxide + L-glutamate
Class: Hydrolases > Acting on carbon-nitrogen bonds, other than peptide bonds > In linear amides
Synonyms: EgtC
MetaCyc pathways: ergothioneine biosynthesis I (bacteria)

Seebeck, F.P. In vitro reconstitution of Mycobacterial ergothioneine biosynthesis (2010), J. Am. Chem. Soc., 132, 6632-6633.
Organisms: Mycolicibacterium smegmatis, Mycolicibacterium smegmatis ATCC 700084
Protein: egtC (A0R5M9) [Mycolicibacterium smegmatis, Mycolicibacterium smegmatis ATCC 700084]
Natural substrates and products: S-(hercyn-2-yl)-gamma-L-glutamyl-L-cysteine S-oxide + H2O -> S-(hercyn-2-yl)-L-cysteine S-oxide + L-glutamate (the enzyme is part of the biosynthesis pathway of ergothioneine in mycobacteria) [Mycolicibacterium smegmatis, Mycolicibacterium smegmatis ATCC 700084]
Substrates and products: S-(hercyn-2-yl)-gamma-L-glutamyl-L-cysteine S-oxide + H2O -> S-(hercyn-2-yl)-L-cysteine S-oxide + L-glutamate [Mycolicibacterium smegmatis, Mycolicibacterium smegmatis ATCC 700084]
Function: metabolism (the enzyme is part of the biosynthesis pathway of ergothioneine in mycobacteria) [Mycolicibacterium smegmatis]
Subunits: x * 24139, calculated from sequence [Mycolicibacterium smegmatis]
Molecular weight: 24139 Da (x * 24139, calculated from sequence) [Mycolicibacterium smegmatis]
Names used: EgtC [Mycolicibacterium smegmatis]

Vit, A.; Mashabela, G.; Blankenfeldt, W.; Seebeck, F. Structure of the ergothioneine-biosynthesis amidohydrolase EgtC (2015), ChemBioChem, 16, 1490-1496 .
Organisms: Mycolicibacterium smegmatis, Mycolicibacterium smegmatis ATCC 700084
Protein: egtC (A0R5M9) [Mycolicibacterium smegmatis, Mycolicibacterium smegmatis ATCC 700084]
Function: metabolism (the enzyme is part of the biosynthesis pathway of ergothioneine) [Mycolicibacterium smegmatis]
Crystal structure: sitting-drop vapor-diffusion method [Mycolicibacterium smegmatis]
Cloning: expression in Escherichia coli BL21(DE3) [Mycolicibacterium smegmatis]
Names used: EgtC [Mycolicibacterium smegmatis]